Scgb1b27, secretoglobin, family 1B, member 27 (Mus musculus)
============================================================

Lipid-related gene in the LIPID MAPS Proteome Database (LMP004993). Gene ID 11354. UniProt Q91WB5.

Synonyms: Abp; Abpa; Abpa27; Sal-1; Tcp
Map Location: 7 B1 7 19.38 cM
GO function: steroid binding (IPI)
GO component: cytoplasm (IDA); extracellular region (IDA)
Domains: Allergen_Fel_d_I_chain1; Secretoglobin